Enzyme: Transferred to 3.1.21.10
EC 3.1.22.4
Class: Hydrolases > Acting on ester bonds > Endodeoxyribonucleases producing 3'-phosphomonoesters

Comment:
* Transferred entry: crossover junction endodeoxyribonuclease. Now EC 3.1.21.10, crossover junction endodeoxyribonuclease

History:
* EC 3.1.22.4 created 1989, modified 2003, deleted 2021
